Caption: JAK/STAT signaling induction by type I and II cytokines. (1) In the resting state, the subunits of type I and II cytokine receptors are at a short distance from each other. (2) The engagement of ligand with receptors leads to receptor dimerization and JAK activation. (3) The activated JAKs phosphorylate the tyrosine residue of the receptor which recruits various members of STAT proteins. (4) Phosphorylated and activated STATs make themselves dimmer. (4) STATs complex translocates to the cell nucleus. (5) STATs bind to the promoter and lead to the transcription of cytokine-responsive genes ().
Paper: COVID-19 and the potential of Janus family kinase (JAK) pathway inhibition: A novel treatment strategy. Mansoor Khaledi, et al. Front Med (Lausanne). 2022;9:961027. PMC9469902, F2
Pathway figure: COVID-19 and the potential of Janus family kinase (JAK) pathway inhibition: A novel treatment strategy
